S-(4-nitrophenacyl)glutathione
Homo sapiens, Comparative Toxicogenomics Database, MeSH C527914

Interactions in context:
- GSTO1 protein results in increased reduction of S-(4-nitrophenacyl)glutathione (PMID 18571971)
